# TNFRSF1A
Organism: Homo sapiens

Complexes listed under this subunit:
TNFRSF1A x2 [PDB; PDB:1ft4, PDB:7k7a, PDB:1ext, PDB:1ncf]
Lymphotoxin-alpha-TNFRSF1A receptor complex: LTA x3, TNFRSF1A x3 [ComplexPortal, PDB; PMID 18613837, 21861866, 14755292, 33824270, 24248355, 34445397; PDB:1TNR, PDB:1FT4, PDB:1tnr, PDB:1EXT, PDB:1NCF]